Organism: Homo sapiens
Type: enzyme
Location: Cytoplasmic
General function: Involved in chitin binding
Domains: CBM_14 (PF01607), Glyco_hydro_18 (PF00704)

## Associated metabolites
Chitin

## Gene Ontology
Component: extracellular region
Function: chitin binding; hydrolase activity, hydrolyzing o-glycosyl compounds; hydrolase activity, acting on glycosyl bonds; polysaccharide binding; pattern binding; chitinase activity; ion binding; hydrolase activity; catalytic activity; binding; cation binding
Process: aminoglycan catabolic process; polysaccharide catabolic process; chitin metabolic process; chitin catabolic process; aminoglycan metabolic process; polysaccharide metabolic process; carbohydrate metabolic process; primary metabolic process; metabolic process

Protein: Chitinase family protein V2 (UniProt Q1M0P3, HMDBP10666)